A KEGG ortholog group

Pathways
  Biofilm formation - Vibrio cholerae (map05111)

Modules
  Vibrio cholerae pathogenicity signature, toxin coregulated pilus (M00852)

Functional classification
  KEGG Orthology (KO) > Brite Hierarchies > Protein families: signaling and cellular processes > Secretion system
  Secretion system > Type II secretion system > Toxin co-regulated pilus biosynthesis protein

Name of this ortholog: toxin coregulated pilus biosynthesis protein T
KEGG ortholog K10965
Symbol: tcpT

Cross-references
  COG: COG2804

References
  Ogierman MA and Manning PA. TCP pilus biosynthesis in Vibrio cholerae O1: gene sequence of tcpC encoding an outer membrane lipoprotein. FEMS Microbiol Lett 76:179-84 (1992) PMID:1358749
